Organism: Pseudomonas aeruginosa PAO1
Location: Cytoplasmic Membrane
General function: transmembrane transport

Protein: probable Resistance-Nodulation-Cell Division (RND) efflux membrane fusion protein precursor probable RND efflux membrane fusion protein precursor (PA3523)